MNXR182260: 3-hydroxyindolin-2-one monooxygenase (HBOA-forming)

Reaction: NADH (MNXM10) + 3-hydroxyindolin-2-one (MNXM1367396) + H(+) (MNXM1) + O2 (MNXM735438) = 2-hydroxy-2H-1,4-benzoxazin-3(4H)-one (MNXM1426) + NAD(+) (MNXM8) + H2O (WATER)
Mass and charge balanced.
Compounds:
- NADH (MNXM10; chebi:57945), C21H27N7O14P2, charge -2, SMILES NC(=O)C1=CN([C@@H]2O[C@H](COP(=O)([O-])OP(=O)([O-])OC[C@H]3O[C@@H](N4C=NC5=C4N=CN=C5N)[C@H](O)[C@@H]3O)[C@@H](O)[C@H]2O)C=CC1
- 3-hydroxyindolin-2-one (MNXM1367396; chebi:28536), C8H7NO2, charge 0, SMILES O=C1NC2=C(C=CC=C2)C1O
- H(+) (MNXM1; mnx:PROTON), H, charge 1, SMILES [H+]
- O2 (MNXM735438; chebi:15379), O2, charge 0, SMILES O=O
- 2-hydroxy-2H-1,4-benzoxazin-3(4H)-one (MNXM1426; chebi:63559), C8H7NO3, charge 0, SMILES O=C1NC2=C(C=CC=C2)OC1O
- NAD(+) (MNXM8; chebi:57540), C21H26N7O14P2, charge -1, SMILES NC(=O)C1=CC=C[N+]([C@@H]2O[C@H](COP(=O)([O-])OP(=O)([O-])OC[C@H]3O[C@@H](N4C=NC5=C4N=CN=C5N)[C@H](O)[C@@H]3O)[C@@H](O)[C@H]2O)=C1
- H2O (WATER; mnx:WATER), H2O, charge 0, SMILES [H]O[H]
EC numbers: 1.14.13.139 (Transferred entry: 1.14.14.109)

The same reaction in each source database:
- ModelSEED rxn37273 (3-hydroxyindolin-2-one monooxygenase (HBOA-forming); RXN-6683.c.metaexp.NAD_NADH): NADH + O2 + H+ + Dioxindole = H2O + NAD + HBOA
